iCN718: Reactions with no subsystem
Organism: Acinetobacter baumannii AYE
67 reactions and 29 genes.

- GTP C10H12N5O14P3 + H+ + D-Mannose 1-phosphate <-> GDP-D-mannose + Diphosphate in the cytosol. Mannose 1 phosphate guanylyltransferase (EC 2.7.7.13), no gene assigned.
- 2.794 DTDP-L-rhamnose + 0.265 GDP-D-mannose + 2.117 D-Glucose -> 2.794 DTDP C10H13N2O11P2 + 0.265 UDP C9H11N2O12P2 in the cytosol. EXOPOLYS, no gene assigned.
- ATP C10H12N5O13P3 + UMP C9H11N2O9P <-> ADP C10H12N5O10P2 + UDP C9H11N2O12P2 in the cytosol. UMP kinase (EC 2.7.4.4, 2.7.4.22, 2.7.4.14), encoded by ABAYE_RS10535 or ABAYE_RS08225.
- Hydroxypyruvate <-> 2-Hydroxy-3-oxopropanoate in the cytosol. Hydroxypyruvate isomerase (EC 5.3.1.22), encoded by ABAYE_RS15900.
- L-Aspartate + H2O + O2 -> Hydrogen peroxide + Ammonium + Oxaloacetate in the cytosol. L-aspartate oxidase (EC 1.4.3.2, 1.4.3.16), encoded by ABAYE_RS05185.
- Acetate [extracellular space] -> Acetate [cytosol]. Acetate transporter, no gene assigned.
- Coproporphyrinogen III + 2 H+ + O2 -> 2 CO2 + 2 H2O + Protoporphyrinogen IX in the cytosol. Coproporphyrinogen oxidase (O2 required) (EC 1.3.3.3), encoded by ABAYE_RS02410.
- Phosphate [cytosol] -> Phosphate [extracellular space]. Inorganic phosphate exchange, diffusion, encoded by ABAYE_RS14070.
- 4 Hydroxy 2 oxoglutarate C5H4O6 <-> Glyoxylate + Pyruvate in the cytosol. 2-dehydro-3-deoxy-phosphogluconate aldolase (EC 4.1.3.16, 4.1.3.42), encoded by ABAYE_RS16320.
- Glyoxylate + H+ + Nicotinamide adenine dinucleotide - reduced <-> Glycolate C2H3O3 + Nicotinamide adenine dinucleotide in the cytosol. Glycolate dehydrogenase (NAD) (EC 1.1.1.79, 1.1.1.26, 1.1.1.29), no gene assigned.
- Glyoxylate + H+ + Nicotinamide adenine dinucleotide phosphate - reduced <-> Glycolate C2H3O3 + Nicotinamide adenine dinucleotide phosphate in the cytosol. Glycolate dehydrogenase (NADP) (EC 1.1.1.79), no gene assigned.
- Methylisocitrate <-> Pyruvate + Succinate in the cytosol. Methylisocitrate lyase (EC 4.1.3.30), encoded by ABAYE_RS18820.
- 2-(alpha-Hydroxyethyl)thiamine diphosphate + Pyruvate -> (S)-2-Acetolactate + Thiamine diphosphate in the cytosol. Acetolactate synthase (step 2), encoded by (ABAYE_RS14145 or ABAYE_RS16135 or ABAYE_RS16140) or ABAYE_RS05605 or ABAYE_RS01320 or (ABAYE_RS09980 and ABAYE_RS09985).
- 2-(alpha-Hydroxyethyl)thiamine diphosphate <-> Acetaldehyde + Thiamine diphosphate in the cytosol. PDC, encoded by ABAYE_RS05605.
- 5-Formyltetrahydrofolate + 2 H+ <-> H2O + 5,10-Methenyltetrahydrofolate in the cytosol. MTAM_1, no gene assigned.
- Isopentenyl diphosphate -> Dimethylallyl diphosphate in the cytosol. Isopentenyl-diphosphate D-isomerase (EC 5.3.3.2), no gene assigned.
- (R)-3-Hydroxybutyryl-CoA <-> Crotonoyl-CoA + H2O in the cytosol. (3R)-3-Hydroxybutanoyl-CoA hydro-lyase (EC 4.2.1.55), encoded by ABAYE_RS14145 or ABAYE_RS16135 or ABAYE_RS16140.
- 2-Oxoglutarate + L-Valine <-> 3-Methyl-2-oxobutanoate + L-Glutamate in the cytosol. Valine transaminase (EC 2.6.1.42, 2.6.1.6), encoded by ABAYE_RS02960.
- 0.488 L-Alanine + 0.281 L-Arginine + 0.229 L-Asparagine + 0.229 L-Aspartate + 40 ATP C10H12N5O13P3 + 0.087 L-Cysteine + 0.25 L-Glutamine + 0.25 L-Glutamate + 0.582 Glycine + 0.09 L-Histidine + 0.276 L-Isoleucine + 0.428 L-Leucine + 0.326 L-Lysine + 0.146 L-Methionine + 0.176 L-Phenylalanine + 0.21 L-Proline + 0.205 L-Serine + 0.241 L-Threonine + 0.054 L-Tryptophan + 0.131 L-Tyrosine + 0.402 L-Valine -> 40 ADP C10H12N5O10P2 + 40 Phosphate + protein in the cytosol. PROTEIN, no gene assigned.
- 5-l-glutamyl-peptide + Taurine C2H7NO3S -> 5-l-glutamyl-taurine + TRNA charged with amino acids for peptide synthesis in the cytosol. GGTP1, encoded by ABAYE_RS14460.
- Farnesyl diphosphate + 8 Isopentenyl diphosphate -> 8 Diphosphate + Undecaprenyl diphosphate in the cytosol. Undecaprenyl diphosphate synthase (EC 2.5.1.31), no gene assigned.
- 4-(cytidine 5'-diphospho)-2-C-methyl-D-erythritol + ATP C10H12N5O13P3 -> 2-phospho-4-(cytidine 5'-diphospho)-2-C-methyl-D-erythritol + ADP C10H12N5O10P2 + H+ in the cytosol. 4-(cytidine 5'-diphospho)-2-C-methyl-D-erythritol kinase (EC 2.7.1.148), no gene assigned.
- 5-l-glutamyl-peptide + Se-methylselenocysteine -> Gamma-gamma-se-methylselenocysteine + TRNA charged with amino acids for peptide synthesis in the cytosol. GGTP2, encoded by ABAYE_RS14460.
- 1-hydroxy-2-methyl-2-(E)-butenyl 4-diphosphate + H+ + Nicotinamide adenine dinucleotide - reduced -> Dimethylallyl diphosphate + H2O + Nicotinamide adenine dinucleotide in the cytosol. 1-hydroxy-2-methyl-2-(E)-butenyl 4-diphosphate reductase (dmpp) (EC 1.17.1.2), no gene assigned.
- Sodium [extracellular space] <-> Sodium [cytosol]. Sodium transport (uniport), no gene assigned.
- O2 [extracellular space] <-> O2 [cytosol]. O2 transport  diffusion, no gene assigned.
- ADP C10H12N5O10P2 [cytosol] + 4 H+ [extracellular space] + Phosphate [cytosol] <-> ATP C10H12N5O13P3 [cytosol] + H2O [cytosol] + 3 H+ [cytosol]. ATP synthase (four protons for one ATP) (EC 3.6.3.14), no gene assigned.
- 1-Pyrroline-5-carboxylate + 2 H2O + Nicotinamide adenine dinucleotide phosphate -> L-Glutamate + H+ + Nicotinamide adenine dinucleotide - reduced in the cytosol. PYR5CD2, no gene assigned.
- 0.163 Coenzyme A + 0.159 Flavin adenine dinucleotide oxidized + 0.274 FMN C17H19N4O9P + 0.405 Menaquinone 8 + 0.188 Nicotinamide adenine dinucleotide + 0.168 Nicotinamide adenine dinucleotide phosphate + 0.739 Pyridoxine + 0.281 5,6,7,8-Tetrahydrofolate -> Cav c in the cytosol. CAV, no gene assigned.
- 0.12 2-Acyl-sn-glycero-3-phosphoethanolamine (n-C16:0) + 0.168 Cardiolipin (tetrahexadecanoyl, n-C16:0) + 0.548 Phosphatidylethanolamine (dihexadecanoyl, n-C16:0) + 0.302 Phosphatidylglycerol (dihexadecanoyl, n-C16:0) -> Phospholipid c in the cytosol. PHOSPHOLIPID, no gene assigned.
- 0.157 Beta hydroxy dodecanoic acid + 0.058 Decanoyl acyl carrier protein + 0.185 Dodecanoyl-[acp] + 0.067 Heptadecanoyl-ACP + 0.06 Heptadecenoyl-ACP + 1.082 Hexanoyl acyl carrier protein + 0.74 Hexadecenoyl-ACP + 0.032 Octanoyl acyl carrier protein + 1.443 Octadecenoyl-ACP + 0.012 Pentadecanoyl-ACP + 0.013 Tetradecanoyl-ACP -> 3.692 Acyl carrier protein + Lipids c in the cytosol. LIPIDS, no gene assigned.
- 0.079 Beta hydroxy dodecanoic acid + 0.071 Beta hydroxy tetradecanoic acid + 0.037 Dodecanoyl-[acp] + 0.018 DTDP-L-rhamnose + 0.821 D-Glucose + 0.014 Hexanoyl acyl carrier protein + 0.182 3-Deoxy-D-manno-2-octulosonate + 0.009 Octanoyl acyl carrier protein + 0.008 Octadecenoyl-ACP + 0.255 UDP N acetyl D galactosamine C17H25N3O17P2 + 0.365 UDP-N-acetyl-D-glucosamine + 0.656 UDPgalactose -> 0.068 Acyl carrier protein + 0.068 DTDP C10H13N2O11P2 + Lps c + 1.276 UDP C9H11N2O12P2 in the cytosol. LPS_1, no gene assigned.
- L-Arabinose [extracellular space] -> L-Arabinose [cytosol]. L arabinoase extracellular transport, no gene assigned.
- ATP C10H12N5O13P3 [cytosol] + D-Galactose [extracellular space] + H2O [cytosol] -> ADP C10H12N5O10P2 [cytosol] + D-Galactose [cytosol] + H+ [cytosol] + Phosphate [cytosol]. D-galactose transport via ABC system (EC 3.6.3.17), no gene assigned.
- ATP C10H12N5O13P3 [cytosol] + H2O [cytosol] + D-Mannose [extracellular space] -> ADP C10H12N5O10P2 [cytosol] + H+ [cytosol] + D-Mannose [cytosol] + Phosphate [cytosol]. Mannose transport via ABC transporter, no gene assigned.
- Glycerol [cytosol] -> Glycerol [extracellular space]. Glycerol transport via channel, no gene assigned.
- D-Xylose [extracellular space] -> D-Xylose [cytosol]. D xylose reversible transport, no gene assigned.
- ATP C10H12N5O13P3 [cytosol] + H2O [cytosol] + D-Ribose [extracellular space] -> ADP C10H12N5O10P2 [cytosol] + H+ [cytosol] + Phosphate [cytosol] + D-Ribose [cytosol]. D-ribose transport via ABC system (EC 3.6.3.17), no gene assigned.
- ATP C10H12N5O13P3 [cytosol] + H2O [cytosol] + L-Rhamnose [extracellular space] -> ADP C10H12N5O10P2 [cytosol] + H+ [cytosol] + Phosphate [cytosol] + L-Rhamnose [cytosol]. L-rhamnose transport (ATP-dependent), no gene assigned.
- D-Aspartate [cytosol] -> D-Aspartate [extracellular space]. D-aspartate transport, extracellular, no gene assigned.
- ATP C10H12N5O13P3 [cytosol] + H2O [cytosol] + Maltotriose C18H32O16 [extracellular space] -> ADP C10H12N5O10P2 [cytosol] + H+ [cytosol] + Maltotriose C18H32O16 [cytosol] + Phosphate [cytosol]. Maltotriose transport via ABC system (EC 3.6.3), no gene assigned.
- ATP C10H12N5O13P3 [cytosol] + H2O [cytosol] + Myo-Inositol [extracellular space] -> ADP C10H12N5O10P2 [cytosol] + H+ [cytosol] + Myo-Inositol [cytosol] + Phosphate [cytosol]. Inositol transport in via ABC transport, no gene assigned.
- H+ [extracellular space] + Propionate (n-C3:0) [extracellular space] -> H+ [cytosol] + Propionate (n-C3:0) [cytosol]. Propionate transport inout via proton symport, no gene assigned.
- H+ [extracellular space] + D-Malate [extracellular space] -> H+ [cytosol] + D-Malate [cytosol]. D malate transport in via proton symport, no gene assigned.
- H+ [extracellular space] + Pyruvate [extracellular space] -> H+ [cytosol] + Pyruvate [cytosol]. Pyruvate transport in via proton symport, no gene assigned.
- 2-Oxobutanoate [extracellular space] <-> 2-Oxobutanoate [cytosol]. 2-Oxobutanoate transport (transport mechanism unknown - evidence from biolog data), no gene assigned.
- 2-Oxobutanoate + Coenzyme A -> Formate + Propanoyl-CoA in the cytosol. 2-Oxobutanoate formate lyase (EC 2.3.1.54), no gene assigned.
- ATP C10H12N5O13P3 + Formate + N1-(5-Phospho-D-ribosyl)glycinamide -> ADP C10H12N5O10P2 + N2-Formyl-N1-(5-phospho-D-ribosyl)glycinamide + H+ + Phosphate in the cytosol. GAR transformylase-T (EC 2.1.2.-), encoded by ABAYE_RS11070.
- N2-Formyl-N1-(5-phospho-D-ribosyl)glycinamide + 3 H+ + 5,6,7,8-Tetrahydrofolate -> N1-(5-Phospho-D-ribosyl)glycinamide + H2O + 5,10-Methenyltetrahydrofolate in the cytosol. FGFT, encoded by ABAYE_RS04955 or ABAYE_RS11070.
- 2 Hydrogen peroxide -> 2 H2O + 2 O2 in the cytosol. HPOXR, no gene assigned.
- 2-Methylcitrate -> Methylisocitrate in the cytosol. Methyl cis aconitase, no gene assigned.
- H+ + Malonyl CoA C24H33N7O19P3S + Nicotinamide adenine dinucleotide phosphate - reduced -> 3-oxopropionyl-CoA + H2O + Nicotinamide adenine dinucleotide phosphate in the cytosol. 3-oxopropionyl-CoA:NAD+ oxidoreductase, no gene assigned.
- 3-oxopropionyl-CoA + H+ + Nicotinamide adenine dinucleotide phosphate - reduced -> 3-Hydroxypropionyl-CoA + Nicotinamide adenine dinucleotide phosphate in the cytosol. 3-hydroxypropionyl-CoA:NADP+ oxidoreductase (EC 1.1.1.-), no gene assigned.
- Citrate -> Acetate + Oxaloacetate in the cytosol. Citrate lyase (EC 4.1.3.6), no gene assigned.
- Phosphoenolpyruvate [cytosol] + D-Xylose [extracellular space] -> Pyruvate [cytosol] + D-Xylulose 5-phosphate [cytosol]. ARApts, no gene assigned.
- D-Xylose [extracellular space] -> D-Xylulose 5-phosphate [cytosol]. XYLpts, no gene assigned.
- 4.4 ATP C10H12N5O13P3 + 0.987 DATP C10H12N5O12P3 + 0.631 DCTP C9H12N3O13P3 + 0.631 DGTP C10H12N5O13P3 + 0.987 DTTP C10H13N2O14P3 -> 4.4 ADP C10H12N5O10P2 + 4.4 Phosphate + 3.237 Diphosphate in the cytosol. DNA, no gene assigned.
- ->. Dna sink transport reaction, no gene assigned.
- 2.045 ATP C10H12N5O13P3 + 0.686 CTP C9H12N3O14P3 + 0.92 GTP C10H12N5O14P3 + 0.689 UTP C9H11N2O15P3 -> 1.25 ADP C10H12N5O10P2 + 1.25 Phosphate + 3.091 Diphosphate + RNA c in the cytosol. RNA, no gene assigned.
- Glycine + H2O + O2 -> Glyoxylate + Hydrogen peroxide + Ammonium in the cytosol. Glycine oxidase (EC 1.4.3.19, 1.4.3.3), encoded by ABAYE_RS14485.
- L-Lactate [extracellular space] <-> L-Lactate [cytosol]. LACLt2, encoded by ABAYE_RS18850.
- Adenosine + Phosphate <-> Adenine + Alpha-D-Ribose 1-phosphate in the cytosol. Purine-nucleoside phosphorylase (Adenosine) (EC 2.4.2.1), encoded by ABAYE_RS00870.
- D-Glucose + Nicotinamide adenine dinucleotide phosphate -> D-Gluconate + Nicotinamide adenine dinucleotide phosphate - reduced in the cytosol. GLCD, encoded by ABAYE_RS02275.
- Nitrite [extracellular space] -> Nitrite [cytosol]. Nitrite transport, extracellular, encoded by ABAYE_RS06195 or ABAYE_RS08945 or ABAYE_RS09150 or ABAYE_RS09235.
- S-Adenosyl-L-homocysteine + H+ + 5 Methyltetrahydropteroyltri L glutamate C25H36N8O12 -> S-Adenosyl-L-methionine + Tetrahydropteroyltri L glutamate C24H34N8O12 in the cytosol. 5-methyltetrahydropteroyltriglutamate methyltransferase, no gene assigned.
- S-Adenosyl-L-methionine + L-Homocysteine -> S-Adenosyl-L-homocysteine + H+ + L-Methionine in the cytosol. Homocysteine S-methyltransferase (EC 2.1.1.10), encoded by ABAYE_RS14315.
- 2-Octaprenyl-3-methyl-6-methoxy- 1,4-benzoquinol + S-Adenosyl-L-methionine <-> S-Adenosyl-L-homocysteine + H+ + Ubiquinone-8 in the cytosol. ABAH, encoded by ABAYE_RS19010.